MNXR170497: dimethylnonatriene synthase

Reaction: reduced [NADPH--hemoprotein reductase] + (3S,6E)-nerolidol + O2 = oxidized [NADPH--hemoprotein reductase] + but-3-en-2-one + (3E)-4,8-dimethylnona-1,3,7-triene + 2 H2O
Not balanced or not checked.
EC numbers: 1.14.14.59 (dimethylnonatriene synthase)

The same reaction in each source database:
- Rhea 55424: (3S,6E)-nerolidol + reduced [NADPH--hemoprotein reductase] + O2 = (3E)-4,8-dimethylnona-1,3,7-triene + but-3-en-2-one + oxidized [NADPH--hemoprotein reductase] + 2 H2O + H(+)
